L-proline degradation into L-glutamate in Bacillus cereus (strain AH187)

Class: Amino-acid degradation

Sub-pathway: L-glutamate from L-proline
Step 2 of 2: 1-pyrroline-5-carboxylate dehydrogenase, gene rocA (BCAH187_A0381), UniProt B7HSW8, EC 1.2.1.88
  L-glutamate 5-semialdehyde + NAD(+) + H2O = L-glutamate + NADH + 2 H(+) [RHEA:30235]
  Function: Oxidizes L-glutamate 5-semialdehyde (the open-chain tautomer of 1-pyrroline-5-carboxylate/P5C) to L-glutamate in the second step of proline degradation.
  Evidence for the pathway: by sequence model
